Curated chemical-gene interactions, Comparative Toxicogenomics Database
Organism: organism not stated

The compound results in decreased activity of protein:
- KCNA5 (PMID 32717242)

Compound: (2-isopropyl-5-methylcyclohexyl) diphenylphosphine oxide (MeSH C507236)
